Action for TCZ in IVIG-resistant KD: Dual regulation of vascular inflammation and immune homeostasis
Favorable coronary outcomes following IL-6 blockade with tocilizumab in IVIG-resistant kawasaki disease: a case series. Jing Zheng, et al. Front Immunol. 2026 Jan 29;17(NA). PMC12893971, F3

Proposed mechanism of action for TCZ in IVIG-resistant KD: Dual regulation of vascular inflammation and immune homeostasis. The schematic illustrates how excessive IL-6 production leads to coronary artery lesions via the trans-signaling pathway and disrupts the Treg/Th17 balance (left panel). TCZ, by blocking the soluble IL-6 receptor, prevents these harmful processes, thereby reducing vascular inflammation and potentially aiding coronary repair (right panel). IL-6, interleukin-6; sIL-6R, soluble IL-6 receptor; Treg, regulatory T cell; Th17, T helper 17 cell; gp130, glycoprotein 130; VCAM-1, Vascular Cell Adhesion Molecule-1; ICAM-1, Intercellular Adhesion Molecule-1; TCZ, tocilizumab

Text mining of the figure suggests these Homo sapiens genes: VCAM1, ICAM1, CD4, FOXP3
